A compound

[Properties]
Formula: C43H70O8
Exact mass: 714.5071
Mol weight: 715.01

[Pathways]
Type I polyketide structures (map01052)

[Classification]
Lipids > PK  Polyketides > PK04 Macrolides and lactone polyketides

Name of this compound: Mycolactone E
KEGG compound C21277

[Cross-references]
PubChem: 318016699
